1-hexadecanoyl-2-(9Z-octadecenoyl)-sn-glycerol + CDP-ethanolamine = 1-hexadecanoyl-2-(9Z-octadecenoyl)-sn-glycero-3-phosphoethanolamine + CMP + H(+)
Rhea reaction RHEA:54252

Left side:
- 1-hexadecanoyl-2-(9Z-octadecenoyl)-sn-glycerol [1-palmitoyl-2-oleoyl-sn-glycerol]: CHEBI:75466; formula C37H70O5, charge 0; SMILES CCCCCCCC/C=C\CCCCCCCC(=O)O[C@@H](CO)COC(=O)CCCCCCCCCCCCCCC
- CDP-ethanolamine [CDP-ethanolamine(1−)]: CHEBI:57876; formula C11H19N4O11P2, charge -1; SMILES Nc1ccn([C@@H]2O[C@H](COP(=O)([O-])OP(=O)([O-])OCC[NH3+])[C@@H](O)[C@H]2O)c(=O)n1
Right side:
- 1-hexadecanoyl-2-(9Z-octadecenoyl)-sn-glycero-3-phosphoethanolamine [1-hexadecanoyl-2-(9Z-octadecenoyl)-sn-glycero-3-phosphoethanolamine zwitterion]: CHEBI:73007; formula C39H76NO8P, charge 0; SMILES CCCCCCCC/C=C\CCCCCCCC(=O)O[C@H](COC(=O)CCCCCCCCCCCCCCC)COP(=O)([O-])OCC[NH3+]
- CMP [cytidine 5'-monophosphate(2−)]: CHEBI:60377; formula C9H12N3O8P, charge -2; SMILES Nc1ccn([C@@H]2O[C@H](COP(=O)([O-])[O-])[C@@H](O)[C@H]2O)c(=O)n1
- H(+) [hydron]: CHEBI:15378; formula H, charge 1; SMILES [H+]
Reaction SMILES (left to right): CCCCCCCC/C=C\CCCCCCCC(=O)O[C@@H](CO)COC(=O)CCCCCCCCCCCCCCC.NC1=NC(=O)N([C@@H]2O[C@H](COP(=O)([O-])OP(=O)([O-])OCC[NH3+])[C@@H](O)[C@H]2O)C=C1>>[H][C@@](COC(=O)CCCCCCCCCCCCCCC)(COP(=O)([O-])OCC[NH3+])OC(=O)CCCCCCC/C=C\CCCCCCCC.NC1=NC(=O)N([C@@H]2O[C@H](COP(=O)([O-])[O-])[C@@H](O)[C@H]2O)C=C1.[H+]
Status: approved, chemically balanced.
Gene Ontology function: GO:0004307 ethanolaminephosphotransferase activity
Specific form of: CDP-ethanolamine + a 1,2-diacyl-sn-glycerol = a 1,2-diacyl-sn-glycero-3-phosphoethanolamine + CMP + H(+) (RHEA:32943)

Enzymes curated in Swiss-Prot (6 proteins, 6 organisms):
- Homo sapiens (Human): CEPT1, Choline/ethanolaminephosphotransferase 1 (Q9Y6K0; physiological direction left-to-right; experimental; PMID:10191259)
- Gallus gallus (Chicken): CEPT1, Choline/ethanolaminephosphotransferase 1 (Q5ZKD1; physiological direction left-to-right; by similarity)
- Mus musculus (Mouse): Cept1, Choline/ethanolaminephosphotransferase 1 (Q8BGS7; physiological direction left-to-right; by similarity)
- Rattus norvegicus (Rat): Cept1, Choline/ethanolaminephosphotransferase 1 (Q6AXM5; physiological direction left-to-right; by similarity)
- Xenopus laevis (African clawed frog): cept1, Choline/ethanolaminephosphotransferase 1 (Q7ZYQ3; physiological direction left-to-right; by similarity)
- Xenopus tropicalis (Western clawed frog) (Silurana tropicalis): cept1, Choline/ethanolaminephosphotransferase 1 (Q28H54; physiological direction left-to-right; by similarity)

Literature: PMID:10191259, PMID:32576654
